pyruvate fermentation to acetone

Organisms with evidence: Pseudomonas simiae, Homo sapiens, Enterococcus faecalis, Clostridium kluyveri, Cupriavidus necator, Metallosphaera sedula, Escherichia coli str. K-12 substr. MG1655, Cereibacter sphaeroides, Clostridium acetobutylicum ATCC 824, Methylibium petroleiphilum PM1, Saccharomyces cerevisiae, Arabidopsis thaliana, Methanothermococcus thermolithotrophicus, Sulfurisphaera tokodaii str. 7, Methanothermobacter thermautotrophicus str. Delta H, Thermotoga maritima, Trichomonas vaginalis, Clostridium acetobutylicum, Hydrogenobacter thermophilus, Pyrococcus furiosus, Methanococcus maripaludis, Chlamydomonas reinhardtii
Source: MetaCyc
The source copy stores no step order; order and directions below are inferred from shared metabolites.

Reactions in order:
1. acetoacetyl-CoA + coenzyme A <=> 2 acetyl-CoA (EC 2.3.1.16, 2.3.1.9; ACETYL-COA-ACETYLTRANSFER-RXN)
   enzyme: acetyl-CoA C-acetyltransferase [Pseudomonas simiae], encoded by PS417_10515 (A0A1N7U0F8)
   enzyme: acetyl-CoA acetyltransferase [Homo sapiens], encoded by ACAT1 (P24752); activated by Na+ (allosteric), K+ (allosteric)
   enzyme: acetyl-CoA C-acetyltransferase [Enterococcus faecalis], encoded by mvaE (Q9FD70); inhibited by coenzyme A (competitive)
   enzyme: acetyl-CoA acetyltransferase [Clostridium kluyveri], encoded by thlA1 (A5N3I5); cofactors: L-selenomethionine
   enzyme: acetyl-CoA C-acetyltransferase, gene not recorded (protein acetyl-CoA C-acetyltransferase monomer)
   enzyme: acetyl-CoA acetyltransferase [Cupriavidus necator], encoded by phbA (H16_A1438)
   enzyme: acetyl-CoA C-acetyltransferase [Cupriavidus necator], encoded by bktB (H16_A1445)
   enzyme: acetoacetyl-CoA β-ketothiolase [Metallosphaera sedula], encoded by Msed_0656 (A4YEH9)
   enzyme: acetoacetyl-CoA thiolase, gene not recorded
   enzyme: acetyl-CoA acetyltransferase [Escherichia coli], encoded by atoB (b2224); inhibited by acetoacetyl-CoA; located in cytosol
   enzyme: acetyl-CoA acetyltransferase [Cereibacter sphaeroides], encoded by phaA (Q3IZW1)
   enzyme: acetyl-CoA acetyltransferase [Homo sapiens], encoded by ACAT2 (Q9BWD1)
   enzyme: acetyl-CoA acetyltransferase [Clostridium acetobutylicum], encoded by thl (CA_C2873); inhibited by iodoacetamide, 5,5'-dithio-bis-2-nitrobenzoate, coenzyme A (competitive), ATP, butanoyl-CoA; located in cytosol
   enzyme: acetyl-CoA C-acetyltransferase [Methylibium petroleiphilum PM1], encoded by Mpe_A3367 (A2SL81)
   enzyme: acetyl-CoA acetyltransferase [Saccharomyces cerevisiae], encoded by ERG10 (YPL028W); located in cytoplasm
   enzyme: acetyl-CoA acetyltransferase [Arabidopsis thaliana], encoded by AACT2, AACT1
   enzyme: acetyl-CoA acetyltransferase [Methanothermococcus thermolithotrophicus], encoded by mvaE (A0A384E138)
2. acetate + acetoacetyl-CoA <=> acetyl-CoA + acetoacetate (EC 2.8.3.9; ACETOACETYL-COA-TRANSFER-RXN)
   enzyme: acetoacetyl-CoA transferase [Escherichia coli], encoded by atoA (b2222) + atoD (b2221); inhibited by coenzyme A (competitive), p-chloromercuribenzoate, acetyl-CoA (competitive); located in cytosol
   enzyme: acetate-acetoacetate CoA-transferase [Clostridium acetobutylicum], encoded by ctfA (CA_P0163) + ctfB (CA_P0164); inhibited by butan-1-ol, acetoacetate, acetone, acetyl-CoA, pyruvate, butanoyl-CoA, propan-1-ol, coenzyme A, butan-2-one
3. acetyl-CoA + CO2 + 2 reduced ferredoxin [iron-sulfur] cluster + H+ <=> pyruvate + coenzyme A + 2 oxidized ferredoxin [iron-sulfur] cluster (EC 1.2.7.1; PYRUFLAVREDUCT-RXN)
   enzyme: pyruvate:ferredoxin oxidoreductase [Sulfolobus tokodaii], encoded by ST2300 (P72578); cofactors: a [4Fe-4S] iron-sulfur cluster, thiamine diphosphate, Mg2+
   enzyme: pyruvate synthase [Methanothermobacter thermautotrophicus], encoded by porA (MTH_1739) + porB (MTH_1738) + porC (MTH_1740) + porD (MTH_1740.1); cofactors: a [4Fe-4S] iron-sulfur cluster
   enzyme: pyruvate:ferredoxin oxidoreductase, gene not recorded; cofactors: thiamine diphosphate
   enzyme: pyruvate synthase, gene not recorded
   enzyme: pyruvate:ferredoxin oxidoreductase, gene not recorded (protein α subunit + β subunit); cofactors: a [4Fe-4S] iron-sulfur cluster, thiamine diphosphate; inhibited by coenzyme A (competitive)
   enzyme: pyruvate-ferredoxin oxidoreductase, gene not recorded
   enzyme: pyruvate:ferredoxin oxidoreductase [Thermotoga maritima], encoded by porA (TM_0017) + porB (TM_0018) + porC (TM_0015) + porD (TM_0016); cofactors: a [2Fe-2S] iron-sulfur cluster, a [4Fe-4S] iron-sulfur cluster, thiamine diphosphate; inhibited by nitrite
   enzyme: pyruvate:ferredoxin oxidoreductase [Trichomonas vaginalis], encoded by pfoA (Q27088); cofactors: a [4Fe-4S] iron-sulfur cluster, thiamine diphosphate; inhibited by acetyl-CoA (competitive)
   enzyme: pyruvate synthase [Clostridium acetobutylicum], encoded by pfoA (Q97GY6); cofactors: thiamine diphosphate; inhibited by coenzyme A
   enzyme: pyruvate-ferredoxin oxidoreductase, gene not recorded (protein pyruvate-ferredoxin oxidoreductase subunit); cofactors: thiamine, an iron-sulfur cluster
   enzyme: pyruvate:ferredoxin oxidoreductase [Hydrogenobacter thermophilus], encoded by porA (Q9LBF9) + porB (Q9LBF8) + porG (Q9LBF7) + porD (Q9LBG0)
   enzyme: pyruvate ferredoxin oxidoreductase, gene not recorded (protein pyruvate ferredoxin oxidoreductase α subunit + pyruvate ferredoxin oxidoreductase β subunit + pyruvate ferredoxin oxidoreductase δ subunit + pyruvate ferredoxin oxidoreductase γ subunit)
   enzyme: pyruvate:ferredoxin oxidoreductase, gene not recorded
   enzyme: pyruvate synthase [Pyrococcus furiosus], encoded by porG, porD, porB, porA
   enzyme: pyruvate synthase [Hydrogenobacter thermophilus], encoded by porE
   enzyme: pyruvate synthase [Methanococcus maripaludis], encoded by porD, porC, porB, porA
   enzyme: pyruvate synthase [Chlamydomonas reinhardtii], encoded by PFR1
   follows step 1
4. butanoate + acetoacetyl-CoA <=> butanoyl-CoA + acetoacetate (EC 2.8.3.9; 2.8.3.9-RXN)
   enzyme: butyryl-CoA:acetoacetate CoA-transferase, gene not recorded
   enzyme: butyrate-acetoacetate CoA-transferase [Clostridium acetobutylicum], encoded by ctfA (CA_P0163) + ctfB (CA_P0164); inhibited by acetoacetate, acetone, acetyl-CoA, pyruvate, butan-2-one, propan-1-ol, coenzyme A, butanoyl-CoA, butan-1-ol
5. acetoacetate + H+ => acetone + CO2 (EC 4.1.1.4; ACETOACETATE-DECARBOXYLASE-RXN)
   enzyme: acetoacetate decarboxylase, gene not recorded
   enzyme: acetoacetate decarboxylase [Clostridium acetobutylicum], encoded by adc (CA_P0165); inhibited by dodecyl sulfate, 2-oxopropane sulfonate (competitive), hydrogen cyanide, borohydride, acetonylphosphonate (competitive), p-chloromercuriphenylsulfonate, benzoylacetone, acetylacetone, acetylpyruvate (competitive), 5-nitrosalicylaldehyde, 2,4-dinitrophenyl propionate
   follows step 2

Genes (29): PS417_10515, ACAT1, mvaE, thlA1, phbA, bktB, Msed_0656, atoB, phaA, ACAT2, thl, Mpe_A3367, ERG10, AACT2, AACT1, atoA, atoD, ctfA, ctfB, ST2300, porA, porB, porC, porD, pfoA, porG, porE, PFR1, adc

Identifier: PWY-6588
Synonyms: acetone fermentation; pyruvic acid fermentation to acetone
Pathway class: Fermentation of Pyruvate
Part of: superpathway of Clostridium acetobutylicum solventogenic fermentation; superpathway of Clostridium acetobutylicum acidogenic and solventogenic fermentation
Expected taxonomic range: Bacteria
Key reactions: acetoacetate decarboxylase
